MNXR186396: reaction in the MetaNetX namespace

Reaction: DIACYLGLYCEROL + Tetragalactosyldiacylglycerol = CPD-10364 + D-Galactosyl-12-diacyl-glycerols
Mass and charge balanced.

The same reaction in each source database:
- ModelSEED rxn45612: CPD-10364 + D-Galactosyl-12-diacyl-glycerols = DIACYLGLYCEROL + Tetragalactosyldiacylglycerol
